Organism: Homo sapiens

Regulation collected from pathway and interaction resources:
- [this gene product] complex induces transcription of [this gene product] [ExTRI, NTNU.Curated, TRRUST; PMID 10022869, 10037172, 10208431, 10366004, 11281649, 11736649, 12052888, 12209312, 12400010, 12903123, 12944913, 12972619, 1373300, 1419903, 14604893, 1594601, 16007074, 16679312, 16732317, 18094076, 1826351, 19437621, 19671687, 2169353, 22180088, 22658828, 23125217, 2548844, 3142689, 7631795, 7775415, 7894465, 7988742, 8065332, 8092982, 8114693, 8143767, 8453101, 8530413, 8597534, 8617996, 8797597, 8892460, 8947050, 9502786, 9687385, 9731701, 9743233, 9834073]
- JUNB complex induces transcription of [this gene product] [ExTRI, NTNU.Curated, TRRUST; PMID 10022869, 10037172, 10208431, 10366004, 11281649, 11736649, 12052888, 12209312, 12400010, 12903123, 12944913, 12972619, 1373300, 1419903, 14604893, 1594601, 16007074, 16679312, 16732317, 18094076, 1826351, 19437621, 19671687, 2169353, 22180088, 22658828, 23125217, 2548844, 3142689, 7631795, 7775415, 7894465, 7988742, 8065332, 8092982, 8114693, 8143767, 8453101, 8530413, 8597534, 8617996, 8797597, 8892460, 8947050, 9502786, 9687385, 9731701, 9743233, 9834073]
- JUNB+JUND complex induces transcription of [this gene product] [ExTRI, NTNU.Curated, TRRUST; PMID 10022869, 10037172, 10208431, 10366004, 11281649, 11736649, 12052888, 12209312, 12400010, 12903123, 12944913, 12972619, 1373300, 1419903, 14604893, 1594601, 16007074, 16679312, 16732317, 18094076, 1826351, 19437621, 19671687, 2169353, 22180088, 22658828, 23125217, 2548844, 3142689, 7631795, 7775415, 7894465, 7988742, 8065332, 8092982, 8114693, 8143767, 8453101, 8530413, 8597534, 8617996, 8797597, 8892460, 8947050, 9502786, 9687385, 9731701, 9743233, 9834073]
- JUND complex induces transcription of [this gene product] [ExTRI, NTNU.Curated, TRRUST; PMID 10022869, 10037172, 10208431, 10366004, 11281649, 11736649, 12052888, 12209312, 12400010, 12903123, 12944913, 12972619, 1373300, 1419903, 14604893, 1594601, 16007074, 16679312, 16732317, 18094076, 1826351, 19437621, 19671687, 2169353, 22180088, 22658828, 23125217, 2548844, 3142689, 7631795, 7775415, 7894465, 7988742, 8065332, 8092982, 8114693, 8143767, 8453101, 8530413, 8597534, 8617996, 8797597, 8892460, 8947050, 9502786, 9687385, 9731701, 9743233, 9834073]
- [this gene product]+JUNB complex induces transcription of [this gene product] [ExTRI, NTNU.Curated, TRRUST; PMID 10022869, 10037172, 10208431, 10366004, 11281649, 11736649, 12052888, 12209312, 12400010, 12903123, 12944913, 12972619, 1373300, 1419903, 14604893, 1594601, 16007074, 16679312, 16732317, 18094076, 1826351, 19437621, 19671687, 2169353, 22180088, 22658828, 23125217, 2548844, 3142689, 7631795, 7775415, 7894465, 7988742, 8065332, 8092982, 8114693, 8143767, 8453101, 8530413, 8597534, 8617996, 8797597, 8892460, 8947050, 9502786, 9687385, 9731701, 9743233, 9834073]
- [this gene product]+JUND complex induces transcription of [this gene product] [ExTRI, NTNU.Curated, TRRUST; PMID 10022869, 10037172, 10208431, 10366004, 11281649, 11736649, 12052888, 12209312, 12400010, 12903123, 12944913, 12972619, 1373300, 1419903, 14604893, 1594601, 16007074, 16679312, 16732317, 18094076, 1826351, 19437621, 19671687, 2169353, 22180088, 22658828, 23125217, 2548844, 3142689, 7631795, 7775415, 7894465, 7988742, 8065332, 8092982, 8114693, 8143767, 8453101, 8530413, 8597534, 8617996, 8797597, 8892460, 8947050, 9502786, 9687385, 9731701, 9743233, 9834073]
- ATF2 (Cyclic AMP-dependent transcription factor ATF-2) induces transcription of [this gene product] [ExTRI, NTNU.Curated, RegNetwork, TRED, TRRUST, DoRothEA confidence A; PMID 10327051, 10366004, 11238729, 11736649, 12052888, 12751796, 12903123, 15068801, 16511568, 19255142, 8530413, 9141200, 9252389, 9502786, 9819389]
- MEF2A (Myocyte-specific enhancer factor 2A) induces transcription of [this gene product] [DoRothEA-A, ENCODE-proximal, ExTRI, GEREDB, GOA, HOCOMOCO, JASPAR, PAZAR, TRRUST, DoRothEA confidence A; PMID 10330170, 10403485, 12016267, 12054430, 12574153, 1406636, 19389706, 20590529, 7760790, 8355696, 9252389]
- MEF2C (Myocyte-specific enhancer factor 2C) activates (majority of sources) or inhibits [this gene product] [ExTRI, GOA, HOCOMOCO, Pavlidis2021, SIGNOR, TRRUST, DoRothEA confidence A; PMID 10523670, 10849446, 11158308, 12054430, 7760790, 9069290, 9252389]
- SP1 (Transcription factor Sp1) induces transcription of [this gene product] [DoRothEA-A, ExTRI, FANTOM4, GEREDB, PAZAR, RegNetwork, TRED, DoRothEA confidence A; PMID 1406636, 17502875, 19437621, 20148354, 8355696, 8892460, 9054614]
- AR (Androgen receptor) induces transcription of [this gene product] [DoRothEA-A, DoRothEA-reviews, ExTRI, GEREDB, HTRIdb, RegNetwork, TFactS, TRED, TRRUST, DoRothEA confidence A; PMID 14614224, 16732317, 20148354, 20610535]
- CREB1 (Cyclic AMP-responsive element-binding protein 1) represses transcription of [this gene product] [ExTRI, KEGG, NTNU.Curated, RegNetwork, TRED, TRRUST, DoRothEA confidence A; PMID 10403485, 10471787, 2140898, 8647095]
- CTNNB1 (Catenin beta-1) induces transcription of [this gene product] [Pavlidis2021, TFactS, TRRUST; PMID 16007074, 19671687, 20300972, 9990071]
- ESR1 (Estrogen receptor) induces transcription of [this gene product] [ExTRI, PAZAR, RegNetwork, TRED, TRRUST, DoRothEA confidence A; PMID 10037443, 11477071, 16679312, 17963131]
- NR3C1 (Glucocorticoid receptor) represses transcription of [this gene product] [ExTRI, FANTOM4, GEREDB, NTNU.Curated, SIGNOR, DoRothEA confidence D; PMID 20499359, 2169353, 8639160, 9731701]
- SPI1 (Transcription factor PU.1) induces transcription of [this gene product] [ExTRI, SIGNOR; PMID 10537109, 16973595, 17041602, 19528235]
- MEF2D (Myocyte-specific enhancer factor 2D) induces transcription of [this gene product] [ExTRI, GOA, HOCOMOCO, JASPAR, TRRUST, DoRothEA confidence A; PMID 12054430, 7760790, 9252389]
- MYC (Myc proto-oncogene protein) induces transcription of [this gene product] [DoRothEA-A, ExTRI, HTRI, HTRIdb, IntAct, RegNetwork, TRED, DoRothEA confidence A; PMID 12695333, 12853611, 1441738]
- TP53 (Cellular tumor antigen p53) induces transcription of [this gene product] [ExTRI, KEGG; PMID 10427119, 18604200, 8706975]
- ABL1 (Tyrosine-protein kinase ABL1) activates (majority of sources) or inhibits [this gene product] [TRRUST; PMID 15145216, 19357699]
- ARNT (Aryl hydrocarbon receptor nuclear translocator) activates (majority of sources) or inhibits [this gene product] [GEREDB, SIGNOR, TRRUST, DoRothEA confidence D; PMID 20508969, 21544813]
- REL (Proto-oncogene c-Rel) induces transcription of [this gene product] [ExTRI, NTNU.Curated, RegNetwork, TRED, DoRothEA confidence D; PMID 8668346, 9209405]
- SMAD3 (SMAD family member 3) induces transcription of [this gene product] [ExTRI, NTNU.Curated, RegNetwork, TFactS, TRED, TRRUST, DoRothEA confidence A; PMID 10022869, 12374795]
- SMAD4 (SMAD family member 4) induces transcription of [this gene product] [ExTRI, NTNU.Curated, RegNetwork, TFactS, TRED, TRRUST, DoRothEA confidence A; PMID 10022869, 12374795]
- TCF7L2 (Transcription factor 7-like 2) induces transcription of [this gene product] [NTNU.Curated, Pavlidis2021; PMID 16007074, 19671687]
- WT1 (Wilms tumor protein) induces transcription of [this gene product] [ExTRI, TRRUST, DoRothEA confidence D; PMID 20842112, 8058069]
- ATF3 (Cyclic AMP-dependent transcription factor ATF-3) induces transcription of [this gene product] [NTNU.Curated; PMID 21304988]
- CEBPA (CCAAT/enhancer-binding protein alpha) represses transcription of [this gene product] [ExTRI, GEREDB, NTNU.Curated, PAZAR, DoRothEA confidence D; PMID 12446786]
- E2F1 (Transcription factor E2F1) induces transcription of [this gene product] [ReMap, TFactS, DoRothEA confidence A; PMID 11799067]
- E2F4 (Transcription factor E2F4) induces transcription of [this gene product] [HOCOMOCO, PAZAR, RegNetwork, TFactS, TRED, DoRothEA confidence A; PMID 11799067]
- ESR2 (Estrogen receptor beta) induces transcription of [this gene product] [RegNetwork, TRED, TRRUST, DoRothEA confidence A; PMID 10037443]
- FOS (Protein c-Fos) induces transcription of [this gene product] [ARACNe-GTEx, ExTRI, NTNU.Curated, PAZAR, DoRothEA confidence D; PMID 11736649]
- FOXO1 (Forkhead box protein O1) induces transcription of [this gene product] [TFactS; PMID 15632117]
- GLI1 (Transcription activator GLI1) induces transcription of [this gene product] [ExTRI, GEREDB, NTNU.Curated, TRRUST, DoRothEA confidence D; PMID 19219074]
- GLI2 (Transcription activator GLI2) induces transcription of [this gene product] [TRRUST, DoRothEA confidence D; PMID 19219074]
- HDAC3 (Histone deacetylase 3) represses transcription of [this gene product] [TRRUST; PMID 17244530]
- HDAC4 (Histone deacetylase 4) activates (majority of sources) or inhibits [this gene product] [TRRUST; PMID 10523670]
- HLX (H2.0-like homeobox protein) induces transcription of [this gene product] [SIGNOR; PMID 20008130]
- HSF1 (Heat shock factor protein 1) induces transcription of [this gene product] [ExTRI, NTNU.Curated, TRRUST, DoRothEA confidence D; PMID 24127737]
- JUNB (Transcription factor JunB) represses transcription of [this gene product] [ExTRI, NTNU.Curated; PMID 1373300]
- KDM2B (Lysine-specific demethylase 2B) represses transcription of [this gene product] [HTRI, HTRIdb; PMID 17704768]
- MEF2B (Myocyte-specific enhancer factor 2B) induces transcription of [this gene product] [GOA; PMID 7760790]
- MID2 (E3 ubiquitin-protein ligase MID2) induces transcription of [this gene product] [GOA; PMID 23077300]
- MUC1 (Mucin-1) represses transcription of [this gene product] [NTNU.Curated; PMID 20697347]
- NANOGP8 (Homeobox protein NANOGP8) represses transcription of [this gene product] [SIGNOR; PMID 23839044]
- NFATC3 (Nuclear factor of activated T-cells, cytoplasmic 3) induces transcription of [this gene product] [NTNU.Curated; PMID 22446101]
- NFIC (Nuclear factor 1 C-type) induces transcription of [this gene product] [FANTOM4, RegNetwork, TRED, TRRUST, DoRothEA confidence A; PMID 10403485]
- NFRKB (Nuclear factor related to kappa-B-binding protein) induces transcription of [this gene product] [TRRUST; PMID 22291976]
- PARP1 (Poly [ADP-ribose] polymerase 1) regulates transcription of [this gene product] [TRRUST; PMID 16026317]
- PITX1 (Pituitary homeobox 1) represses transcription of [this gene product] [TRRUST, DoRothEA confidence D; PMID 21425961]
- RUNX1 (Runt-related transcription factor 1) induces transcription of [this gene product] [TRRUST, DoRothEA confidence D; PMID 20959602]
- STAT1 (Signal transducer and activator of transcription 1-alpha/beta) induces transcription of [this gene product] [ExTRI, PAZAR, RegNetwork, TRED, DoRothEA confidence A; PMID 15194680]
- TCF4 (Transcription factor 4) induces transcription of [this gene product] [TRRUST, DoRothEA confidence D; PMID 19671687]
- TNFAIP3 (Tumor necrosis factor alpha-induced protein 3) represses transcription of [this gene product] [TRRUST; PMID 19124729]
- TRIM14 (Tripartite motif-containing protein 14) induces transcription of [this gene product] [GOA; PMID 23077300]
- TRIM15 (E3 ubiquitin-protein ligase TRIM15) induces transcription of [this gene product] [GOA; PMID 23077300]
- TRIM21 (E3 ubiquitin-protein ligase TRIM21) induces transcription of [this gene product] [GOA; PMID 23077300]
- TRIM22 (E3 ubiquitin-protein ligase TRIM22) induces transcription of [this gene product] [GOA; PMID 23077300]
- TRIM27 (Zinc finger protein RFP) induces transcription of [this gene product] [GOA; PMID 23077300]
- TRIM28 (Transcription intermediary factor 1-beta) regulates transcription of [this gene product] [PAZAR; PMID 17542650]
- TRIM31 (E3 ubiquitin-protein ligase TRIM31) induces transcription of [this gene product] [GOA; PMID 23077300]
- TRIM5 (Tripartite motif-containing protein 5) induces transcription of [this gene product] [GOA; PMID 23077300]
- TRIM62 (E3 ubiquitin-protein ligase TRIM62) induces transcription of [this gene product] [GOA; PMID 23077300]
- TRIM8 (E3 ubiquitin-protein ligase TRIM8) induces transcription of [this gene product] [GOA; PMID 23077300]
- ZNF382 (Zinc finger protein 382) represses transcription of [this gene product] [TRRUST, DoRothEA confidence D; PMID 20682794]
- ZNF383 (Zinc finger protein 383) represses transcription of [this gene product] [TRRUST, DoRothEA confidence D; PMID 15964543]
- Transcription factors without a cited paper, each regulates transcription of [this gene product]: EGR1 [ARACNe-GTEx, PAZAR, RegNetwork, TRED, DoRothEA confidence A]; GATA3 [KEGG, PAZAR, DoRothEA confidence D]
- hsa-miR-139 targets the mRNA of [this gene product] [miRTarBase; PMID 25499265, 32641995, 34249000]
- hsa-miR-1470 targets the mRNA of [this gene product] [miRTarBase; PMID 25545366]
- hsa-miR-155-5p targets the mRNA of [this gene product] [miRTarBase; PMID 22508041]
- hsa-miR-15a-5p targets the mRNA of [this gene product] [miRecords; PMID 18362358]
- hsa-miR-16 targets the mRNA of [this gene product] [miRecords; PMID 18362358]
- hsa-miR-200b-3p targets the mRNA of [this gene product] [miRTarBase; PMID 27979826]
- hsa-miR-203a-3p targets the mRNA of [this gene product] [miRTarBase; PMID 23552555]
- Small molecules without a cited paper, each acts on [this gene product]: 3009 [CancerDrugsDB]
- Phosphorylation at Thr2 by PAK2 [PhosphoSite, SIGNOR; PMID 21177766]
- Phosphorylation at Thr8 by PAK2 [PhosphoSite, SIGNOR, dbPTM; PMID 21177766]
- Phosphorylation at Ser63 by MAPK8 [BEL-Large-Corpus, HPRD, KEA, NCI-PID, PhosphoNetworks, PhosphoSite, REACH, RLIMS-P, Reactome, SIGNOR, Sparser, dbPTM, phosphoELM; PMID 18212344, 18452278, 18669648, 18707149, 19413330, 19664995, 20058876, 20068231, 8137421, 8224842, 8654373, 11896587, 11948398, 15302935, 15378002, 10385525, 10493750, 10617104, 10713700, 10882101, 11562357, 11801649, 12087092, 12881422, 14523011, 15068801, 15212693, 16076903, 17055484, 17143273, 18362184, 29368981, 7600582, 7652575, 7737130, 7992057, 8525045, 9184210, 9305638, 9315636, 9407028, 9487126, 9891069, 17804415, 18650425, 19690332]; MAPK9 [BEL-Large-Corpus, HPRD, KEA, NCI-PID, PhosphoNetworks, PhosphoSite, REACH, Reactome, SIGNOR, Sparser, phosphoELM; PMID 11896587, 11948398, 15302935, 15378002, 8137421, 8654373, 10385525, 11562357, 11801649, 12040039, 12881422, 14523011, 15212693, 16076903, 16884917, 17143273, 18362184, 19118012, 7600582, 7737130, 7992057, 8525045, 9305638, 9315636]; VRK1 [HPRD, KEA, PhosphoSite, REACH, RLIMS-P, SIGNOR, Sparser, phosphoELM; PMID 11896587, 11948398, 15302935, 15378002, 8137421, 8654373, 21386980, 26412148, 29029460]; MAPK10 [NCI-PID, REACH, Reactome, SIGNOR, Sparser; PMID 11562357, 14523011, 16076903, 17143273, 20395206, 21757544, 34408980]; CSNK2A1 [KEA, NCI-PID; PMID 11896587, 11948398, 15302935, 15378002, 8137421, 8654373]; CSNK2A2 [KEA; PMID 11896587, 11948398, 15302935, 15378002, 8137421, 8654373]; PLK3 [HPRD, PhosphoSite, SIGNOR, dbPTM, phosphoELM; PMID 17804415, 18650425, 18669648, 19413330, 19690332]; MAPK3 [NCI-PID, PhosphoSite, REACH, RLIMS-P, SIGNOR; PMID 12169099, 12881422, 22606284]; PBK [PhosphoSite, REACH, RLIMS-P, SIGNOR, Sparser; PMID 26745678, 32277233]; MAPK15 [HPRD, PhosphoSite, REACH, SIGNOR, phosphoELM; PMID 12169099, 26035356]; HRAS [SIGNOR; PMID 12169099, 1749429]; CDK3 [HPRD, PhosphoSite, REACH, RLIMS-P, SIGNOR, Sparser, phosphoELM; PMID 19118012, 26755651]; PRKD1 [HPRD, PhosphoSite, RLIMS-P, Sparser, phosphoELM; PMID 11948398, 20082306]; MAPK1 [NCI-PID, PhosphoSite, REACH; PMID 12881422, 22606284]; MAPKAPK5 [REACH, SIGNOR, Sparser; PMID 32690100]
- Phosphorylation at Ser73 by MAPK8 [BEL-Large-Corpus, HPRD, KEA, NCI-PID, PhosphoSite, REACH, RLIMS-P, Reactome, SIGNOR, Sparser, dbPTM, phosphoELM; PMID 12740383, 18669648, 18707149, 19664995, 11971971, 12531896, 15302935, 15378002, 8137421, 8224842, 8654373, 10385525, 10493750, 10713700, 10882101, 11562357, 11801649, 12087092, 12881422, 14523011, 15068801, 15212693, 16076903, 17055484, 17143273, 18362184, 29368981, 7600582, 7652575, 7737130, 7992057, 8525045, 8607977, 9184210, 9305638, 9315636, 9407028, 9487126, 9891069, 17804415, 18650425]; MAPK9 [BEL-Large-Corpus, HPRD, NCI-PID, PhosphoNetworks, PhosphoSite, REACH, Reactome, SIGNOR, Sparser, phosphoELM; PMID 10385525, 11562357, 11801649, 12040039, 12584171, 12881422, 14523011, 16076903, 16884917, 17143273, 18362184, 7600582, 7992057, 8525045, 9305638, 9315636]; VRK1 [HPRD, KEA, PhosphoNetworks, PhosphoSite, REACH, RLIMS-P, SIGNOR, Sparser, phosphoELM; PMID 11971971, 12531896, 15302935, 15378002, 8137421, 8654373, 21386980, 29029460]; CSNK2A1 [KEA, NCI-PID; PMID 11971971, 12531896, 15302935, 15378002, 8137421, 8654373]; MAPK10 [NCI-PID, REACH, Reactome, SIGNOR, Sparser; PMID 11562357, 14523011, 16076903, 17143273, 20395206, 21757544]; CSNK2A2 [KEA; PMID 11971971, 12531896, 15302935, 15378002, 8137421, 8654373]; PLK3 [HPRD, PhosphoSite, SIGNOR, dbPTM, phosphoELM; PMID 17804415, 18650425, 15302935, 18669648]; MAPK15 [HPRD, PhosphoSite, REACH, RLIMS-P, SIGNOR, phosphoELM; PMID 12169099, 20395206, 26035356]; MAPK3 [NCI-PID, PhosphoSite, REACH, SIGNOR; PMID 12169099, 12881422, 22606284]; PBK [PhosphoSite, REACH, RLIMS-P, SIGNOR, Sparser; PMID 26745678, 32277233]; HRAS [SIGNOR; PMID 12169099, 1749429]; CDK3 [HPRD, PhosphoSite, REACH, RLIMS-P, SIGNOR, Sparser, phosphoELM; PMID 19118012, 26755651]; MAPK1 [NCI-PID, PhosphoSite, REACH; PMID 12881422, 22606284]
- Phosphorylation at Thr89 by PAK2 [PhosphoSite, SIGNOR, dbPTM; PMID 21177766]
- Phosphorylation at Thr91 by MAPK8 [NCI-PID, PhosphoNetworks, PhosphoSite, REACH, phosphoELM; PMID 14523011, 16076903, 24113186, 7600582, 7652575]
- Phosphorylation at Thr93 by MAPK8 [NCI-PID, PhosphoNetworks, PhosphoSite, REACH, phosphoELM; PMID 14523011, 16076903, 24113186, 7600582, 7652575]; PAK2 [PhosphoSite, RLIMS-P, SIGNOR, dbPTM, phosphoELM; PMID 21177766]
- Phosphorylation at Tyr170 by ABL1 [HPRD, KEA, PhosphoSite, REACH, RLIMS-P, SIGNOR, Sparser, phosphoELM; PMID 10637231, 14757045, 15302935, 19818398]
- Sumoylation at Lys226 by UBE2I [SIGNOR; PMID 16055711]; UBA2 [SIGNOR; PMID 16055711]; SAE1 [SIGNOR; PMID 16055711]
- Phosphorylation at Thr231 by CSNK2A1 [HPRD, KEA, PhosphoSite, SIGNOR, phosphoELM; PMID 1516134, 11075956]; CSNK2A2 [HPRD, KEA, PhosphoSite, phosphoELM; PMID 11075956, 1516134]
- Phosphorylation at Thr239 by GSK3B [HPRD, KEA, PhosphoSite, REACH, SIGNOR, Sparser, phosphoELM; PMID 17570479, 1846781, 92065884, 16023596, 20537194, 21397588, 25979842, 32054096]; GSK3A [HPRD, KEA, PhosphoNetworks, PhosphoSite, SIGNOR, phosphoELM; PMID 1846781, 1956339, 92065884]
- Dephosphorylation at Ser243 by PPP3CA [DEPOD; PMID 17215518]; PPP3CB [DEPOD; PMID 17215518]; PPP3CC [DEPOD; PMID 17215518]
- Phosphorylation at Ser243 by GSK3A [HPRD, KEA, PhosphoSite, REACH, SIGNOR, phosphoELM; PMID 1516134, 1651323, 1846781, 91332050, 24214991]; CSNK2A1 [HPRD, KEA, PhosphoSite, phosphoELM; PMID 1516134, 1651323, 1846781, 91332050]; GSK3B [HPRD, KEA, PhosphoSite, REACH, RLIMS-P, SIGNOR, phosphoELM; PMID 17570479, 16023596, 21278055, 30086763]; DYRK2 [SIGNOR; PMID 22307329]; CSNK2A2 [HPRD, PhosphoSite, phosphoELM]
- Phosphorylation at Ser249 by PRKDC [HPRD, KEA, PhosphoSite, SIGNOR, phosphoELM; PMID 1516134, 19413330, 17570479, 8464713]; CSNK2A1 [HPRD, KEA, PhosphoSite, SIGNOR, phosphoELM; PMID 1516134, 19413330, 8464713]; CSNK2A2 [HPRD, KEA, PhosphoSite, phosphoELM; PMID 1516134, 8464713]; GSK3A [SIGNOR; PMID 1846781]; GSK3B [SIGNOR; PMID 1846781]
- Sumoylation at Lys254 by UBE2I [SIGNOR; PMID 16055711]; UBA2 [SIGNOR; PMID 16055711]; SAE1 [SIGNOR; PMID 16055711]
- Acetylation at Lys271 by EP300 [HPRD; PMID 11689449]
- Phosphorylation at Thr286 by PAK2 [PhosphoSite, SIGNOR, dbPTM; PMID 21177766]
- Binding partners, no direction known: AGER [KEGG]; APLP2 [HINT, Lit-BM-17, SPIKE; PMID 20195357, 20936779]; APP [HINT, IntAct, Lit-BM-17; PMID 20195357, 32814053]; ATF4 [DIP, HINT, HPRD, IntAct, Lit-BM-17, SPIKE; PMID 1827203, 20936779, 23661758, 25241761]; ATF7 [HINT, IntAct; PMID 20102225, 25609649, 35271311]; ATF7IP [KEGG]; AZI2 [KEGG]; BATF [HINT, HPRD, IntAct; PMID 20102225, 8570175, 23661758]; BATF3 [BioGRID, HINT, IntAct, Lit-BM-17, Wang; PMID 10878360, 20102225, 33961781, 35271311, 23661758, 25609649]; BCL3 [HPRD, Lit-BM-17, SPIKE; PMID 10497212, 16713569]; BCL6 [HPRD, Lit-BM-17; PMID 12165517]; BRCA1 [DIP, HINT, HPRD, SPIKE; PMID 12080089, 25609649, 16713569]; CD1A [KEGG]; CDK4 [KEGG]; CLGN [KEGG]; COP1 [DOMINO, HINT, HPRD, IntAct, LMPID, SPIKE; PMID 12615916, 14739464, 25609649, 33961781]; CPAP [KEGG]; CREB3 [KEGG]; DACH1 [BioGRID, HINT, Lit-BM-17; PMID 16980615, 17182846, 25609649]; DDIT3 [HPRD, Lit-BM-17; PMID 10523647, 23661758]; DDIT3 [HPRD, Lit-BM-17; PMID 10523647, 23661758]; DVL2 [SPIKE; PMID 18347071]; EDF1 [HINT, SPIKE; PMID 10567391, 16880509, 17145710]; EIF2S2 [HINT, IntAct; PMID 25609649, 32814053]; ETS2 [Cui2007, HPRD, Lit-BM-17, Wang; PMID 9334186]; EWSR1 [BioGRID, HINT; PMID 14550555, 25609649]; HHEX [HPRD, SPIKE; PMID 11551904]; HIF1A [BioGRID, HPRD, Wang; PMID 11739718]; HMGA1 [BioGRID, HINT, HPRD, Lit-BM-17; PMID 10357819, 10428834]; HSP90AA1 [HINT, IntAct, Lit-BM-17, SPIKE; PMID 20195357, 25609649, 20936779]
- Binding partners, no direction known: HSPA8 [HINT, Lit-BM-17; PMID 20195357, 25609649]; HSPD1 [HINT, IntAct; PMID 25609649, 32814053]; IL12RB1 [KEGG]; IL4R [KEGG]; ITCH [BioGRID, HPRD; PMID 16901904, 19806201, 17110928]; [this gene product] [BioGRID, HINT, HPRD, IntAct, Lit-BM-17, NetPath; PMID 7848298, 10488148, 11278640, 12080089, 15706351, 1631061, 16511568, 20102225, 21675959, 25609649, 28158710, 7816143, 8440710, 8662824, 8816797, 10779323, 10973489, 11371641, 8397339, 9732876]; JUND [Cui2007, Wang]; KMT2C [SPIKE; PMID 20936779]; KPNA2 [HINT, InnateDB, IntAct, Lit-BM-17; PMID 25609649, 21988832]; LEF1 [KEGG]; LYPLA1 [KEGG]; MACF1 [SPIKE; PMID 20936779]; MACF1 [SPIKE; PMID 20936779]; MAPK4 [KEGG]; MAPK7 [KEGG]; MOK [KEGG]; MTA1 [DIP, HINT; PMID 21555589, 25609649]; MYOD1 [HINT, HPRD, SPIKE; PMID 1310896, 8380166, 16713569]; NAA25 [KEGG]; NACA [HINT, HPRD, Lit-BM-17; PMID 25609649, 9488446]; NACA [HINT, HPRD, Lit-BM-17; PMID 25609649, 9488446]; NAPSA [KEGG]; NCOA1 [HINT, HPRD, Lit-BM-17, SPIKE; PMID 10567404, 10847592, 9642216, 16713569]; NEFM [HINT, Lit-BM-17; PMID 20195357, 25609649]; NFATC1 [IntAct, Wang; PMID 25609649]; NFYA [BioGRID, HPRD; PMID 11903046]; NR5A1 [HINT, HPRD; PMID 10478848, 24635384]; NRIP1 [BioGRID, HPRD; PMID 12554755]; OSGEPL1 [KEGG]; PRSS3P2 [KEGG]
- Binding partners, no direction known: RAC1 [HINT, IntAct; PMID 25609649, 32814053]; RBM39 [HINT, HPRD, Lit-BM-17; PMID 11704680, 25609649]; RPL18A [HINT, HPRD; PMID 25609649, 7662174]; RUNX1 [HINT, HPRD; PMID 11274169, 11641401]; SIRT1 [BioGRID, HINT, InnateDB; PMID 18823944, 20042607, 25609649]; SMAD2 [HINT, HPRD, Lit-BM-17, NetPath; PMID 20195357, 25609649, 10220381, 11371641]; SMC3 [KEGG]; SP1 [BioGRID, CancerCellMap, HINT, HPRD, NetPath, SPIKE, Wang; PMID 10506225, 10973489, 17215518, 16713569]; SPIB [HPRD, SPIKE; PMID 10196196]; STAT4 [HPRD, Wang; PMID 11801649]; SUMO1 [HINT, HPRD; PMID 10788439, 11867732, 15469925]; TBP [DIP, HINT, HPRD, SPIKE; PMID 7685215, 7848298, 16055710, 16713569]; TBX21 [KEGG]; TERF1 [KEGG]; TF [KEGG]; TGIF1 [CancerCellMap, HPRD, NetPath, Wang; PMID 11371641]; THBD [KEGG]; TOP1 [HINT, HPRD; PMID 15923621, 25609649]; TOP2A [HINT, HPRD, Lit-BM-17; PMID 25609649, 8387155]; TPM1 [HINT, HPRD; PMID 1631061, 25609649]; TREH [Cui2007, Wang]; TRIP4 [HPRD, Lit-BM-17; PMID 12077347]; TUBA1A [HINT, Lit-BM-17; PMID 20195357, 25609649]; TUBB [HINT, Lit-BM-17; PMID 20195357, 25609649]; TUBB2A [HINT, IntAct; PMID 25609649, 32814053]; UBB [HINT, HPRD; PMID 16023596, 8087846]; UBC [BioGRID, HINT, Lit-BM-17, SPIKE; PMID 15469925, 19343052, 20936779]

Intercellular roles and location: intracellular
SIGNOR pathways: Acute Myeloid Leukemia; EGFR Signaling; GPCR_HCC; Glucocorticoid receptor Signaling; Insulin Signaling; Luminal Breast Cancer; SAPK/JNK Signaling; TNF-alpha Signaling; WNT Signaling
NetPath pathways: Advanced glycation end-products (AGE/RAGE); Alpha6 Beta4 Integrin; Androgen receptor (AR); B cell receptor (BCR); Brain-derived neurotrophic factor (BDNF); Corticotropin-releasing hormone (CRH); Epidermal growth factor receptor (EGFR); Fibroblast growth factor-1 (FGF1); Gastrin; Interleukin-1 (IL-1); Interleukin-2 (IL-2); Interleukin-5 (IL-5); Interleukin-6 (IL-6); Kit Receptor; Leptin; Notch; Oncostatin-M (OSM); Prolactin; Receptor activator of nuclear factor kappa-B ligand (RANKL); T Cell Receptor (TCR); TNF-related weak inducer of apoptosis (TWEAK); Transforming growth factor beta (TGF-beta) receptor; Tumor necrosis factor (TNF) alpha; Wnt
SignaLink pathways: Receptor tyrosine kinase; T-cell receptor; TGF; Toll-like receptor; WNT

Target: JUN (part 2 of 2)
Identifier: P05412
Protein name: Transcription factor Jun